The Nigericin (Nigericin) Family (TC 2.B.3)
===========================================

Transporter Classification Database family. Class 2: Electrochemical Potential-driven Transporters; subclass 2.B: Nonribosomally synthesized porters.

Nigericin resembles monensin in being a monocarboxylate that catalyzes the electroneutral exchange of an alkali metal for H+ (antiport). However while monensin prefers Na+, nigericin prefers K+. At high K+ concentrations, nigericin can uncouple mitochondrial oxidative phosphorylation, suggesting that it may catalyze K+ uniport.

The generalized reaction (antiport) catalyzed by nigericin is: K+ (out) + H+ (in) K+ (in) + H+ (out)